Reaction: NADP+ + Isocitrate <-> H+ + NADPH + CO2 + 2-Oxoglutarate (SABIO-RK) (part 1 of 4)

Acidithiobacillus thiooxidans: isocitrate dehydrogenase (NADP+) (EC 1.1.1.42).
  NADP+ + Isocitrate => NADPH + 2-Oxoglutarate + H+ + CO2; pH 9, 30 °C; kcat/Km(NADP+) 3200 M^-1 s^-1, kcat 21.3 s^-1, concentration(Isocitrate) 0.00067 M, concentration(NADP+) 0 to 0.0067 M, Km(NADP+) 0.00657 M
Archaeoglobus fulgidus: isocitrate dehydrogenase (NADP+) (EC 1.1.1.42), icd (O29610). Source: Thermal stability of isocitrate dehydrogenase from Archaeoglobus fulgidus studied by crystal structure analysis and engineering of chimers (PMID 17401542).
  Isocitrate + NADP+ => 2-Oxoglutarate + CO2 + H+ + NADPH; recombinant; pH 8, 60 °C; Km(Isocitrate) 0.000332 M, kcat 254.6 s^-1, concentration(NADP+) 0.00025 M, kcat/Km(Isocitrate) 7e+05 M^-1 s^-1
  Isocitrate + NADP+ => 2-Oxoglutarate + NADPH + CO2 + H+; recombinant; pH 8, 60 °C; kcat 219.3 s^-1, Km(NADP+) 1.65e-05 M, kcat/Km(NADP+) 1.33e+07 M^-1 s^-1, concentration(Isocitrate) 0.003 M
Archaeoglobus fulgidus: isocitrate dehydrogenase (NADP+) (EC 1.1.1.42), icd (P08200), icd (O29610). Source: Thermal stability of isocitrate dehydrogenase from Archaeoglobus fulgidus studied by crystal structure analysis and engineering of chimers (PMID 17401542).
  Isocitrate + NADP+ => 2-Oxoglutarate + H+ + CO2 + NADPH
  NADP+ + Isocitrate => CO2 + NADPH + 2-Oxoglutarate + H+
  values for mutant chimer AfIDH/EcIDHclasp, pH 8.0, 60.0 °C: Km(Isocitrate) 0.000519 M, Km(NADP+) 1.57e-05 M, kcat(Isocitrate) 219 s^-1, kcat(NADP+) 155.1 s^-1, kcat/Km(Isocitrate) 4e+05 M^-1 s^-1, kcat/Km(NADP+) 9.8e+06 M^-1 s^-1
  values for wildtype, pH 8.0, 60.0 °C: Km(Isocitrate) 0.000332 M, Km(NADP+) 1.65e-05 M, kcat(Isocitrate) 254.6 s^-1, kcat(NADP+) 219.3 s^-1, kcat/Km(Isocitrate) 7e+05 M^-1 s^-1, kcat/Km(NADP+) 1.33e+07 M^-1 s^-1
Bacillus subtilis: isocitrate dehydrogenase (NADP+) (EC 1.1.1.42), icd (P39126). Source: Bacillus subtilis isocitrate dehydrogenase. A substrate analogue for Escherichia coli isocitrate dehydrogenase kinase/phosphatase (PMID 11751849).
  NADP+ + Isocitrate => 2-Oxoglutarate + NADPH + CO2 + H+; rate law Sequential; recombinant; pH 7.5, 37 °C; concentration(unknown compound) 1.6e-05 mg/ml, Vmax 0.001783 ± 0.0001167 mol s^-1 g^-1, Km(NADP+) 1.45e-05 ± 2.2e-06 M, Km(Isocitrate) 5.9e-06 ± 9e-07 M, Kd(NADP+) 3.62e-05 ± 6.5e-06 M, Kd(Isocitrate) 1.45e-05 ± 1.6e-06 M
Bifidobacterium longum: isocitrate dehydrogenase (NADP+) (EC 1.1.1.42).
  Isocitrate + NADP+ => 2-Oxoglutarate + H+ + NADPH + CO2; rate law Michaelis-Menten; recombinant; pH 8, 25 °C; concentration(NADP+) 0 to 0.0005 M, kcat/Km(NADP+) 8.3e+05 M^-1 s^-1, concentration(Mn2+) 0.002 M, kcat 48.19 s^-1, Km(NADP+) 5.829e-05 M, concentration(Isocitrate) 0.001 M
  Isocitrate + NADP+ => CO2 + NADPH + H+ + 2-Oxoglutarate; rate law Michaelis-Menten; recombinant; pH 8, 25 °C; kcat 36.38 ± 2.1 s^-1, concentration(Mg2+) 0.002 M, concentration(NADP+) 0 to 0.0005 M, kcat/Km(NADP+) 1.87e+06 ± 1.8e+05 M^-1 s^-1, Km(NADP+) 1.945e-05 ± 2.6e-06 M, concentration(Isocitrate) 0.001 M
Bos taurus: isocitrate dehydrogenase (NADP+) (EC 1.1.1.42), IDH1 (Q9XSG3). Source: Purification and properties of NADP+:isocitrate dehydrogenase from lactating bovine mammary gland (PMID 7447463).
  NADP+ + Isocitrate => H+ + NADPH + 2-Oxoglutarate + CO2; tissue mammary gland; cofactor Mn2+; rate law Michaelis-Menten; pH 7.4, 25 °C; concentration(NADP+) 0.00011 M, concentration(Isocitrate) 1e-05 to 0.0001 M, concentration(Mn2+) 0.0011 M, Vmax 0.000795 ± 2.583e-05 mol s^-1 g^-1, Km(Isocitrate) 8e-06 ± 1.4e-06 M
  Isocitrate + NADP+ => 2-Oxoglutarate + CO2 + H+ + NADPH; tissue mammary gland; cofactor Mn2+; rate law Michaelis-Menten; pH 7.4, 25 °C; concentration(NADP+) 5e-06 to 5e-05 M, Vmax 0.0008317 ± 4.333e-05 mol s^-1 g^-1, concentration(Mn2+) 0.0011 M, Km(NADP+) 1.08e-05 ± 1.6e-06 M, concentration(Isocitrate) 0.0015 M
  NADP+ + Isocitrate => H+ + NADPH + 2-Oxoglutarate + CO2; tissue mammary gland; cofactor Mn2+; rate law Michaelis-Menten; pH 7.4, 25 °C; concentration(NADP+) 0.00011 M, Km(Mn2+) 6.4e-06 ± 1.4e-06 M, concentration(Isocitrate) 0.0015 M, concentration(Mn2+) 5e-06 to 0.0001 M, Vmax 0.00091 ± 5.333e-05 mol s^-1 g^-1
  NADP+ + Isocitrate => 2-Oxoglutarate + H+ + NADPH + CO2; tissue mammary gland; cofactor Mn2+; IC50(Mn2+) 0.05 M, concentration(Isocitrate) 0.0015 M, concentration(NADP+) 0.00011 M
  Isocitrate + NADP+ => CO2 + NADPH + 2-Oxoglutarate + H+; tissue mammary gland; cofactor Mn2+; rate law Michaelis-Menten; pH 7.4, 25 °C; concentration(Mn2+) 3e-05 to 0.0003 M, Km(Isocitrate) 3e-06 ± 8e-07 M, concentration(NADP+) 0.00011 M, Vmax 0.0008367 ± 7.333e-05 mol s^-1 g^-1
Escherichia coli: isocitrate dehydrogenase (NADP+) (EC 1.1.1.42).
  Isocitrate + NADP+ => 2-Oxoglutarate + H+ + NADPH + CO2; recombinant; pH 7.5, 40 °C; concentration(NADP+) 1e-05 to 0.002 M, kcat 467 ± 7 s^-1, Km(NADP+) 4.45e-05 ± 2.3e-06 M, Vmax 0.005117 ± 8.333e-05 mol s^-1 g^-1, Km(Isocitrate) 4.87e-05 ± 1.1e-06 M, concentration(Isocitrate) 2.5e-05 to 0.0005 M
  NADP+ + Isocitrate => CO2 + H+ + 2-Oxoglutarate + NADPH; recombinant; pH 7.5, 25 °C; Km(Isocitrate) 2.42e-05 ± 6.6e-06 M, Km(NADP+) 1.21e-05 ± 2.7e-06 M, concentration(Isocitrate) 0 to 0.001 M, kcat 51.8 ± 4.4 s^-1, kcat/Km(Isocitrate) 2.1e+06 M^-1 s^-1, concentration(NADP+) 0 to 0.0005 M
  NADP+ + Isocitrate => CO2 + NADPH + 2-Oxoglutarate + H+; rate law Michaelis-Menten; recombinant; pH 7.5, 21 °C; Km(NADP+) 1.7e-05 M, concentration(Isocitrate) 0.001 M, kcat/Km(NADP+) 4.7e+06 M^-1 s^-1, kcat 80.5 s^-1
  NADP+ + Isocitrate => NADPH + H+ + 2-Oxoglutarate + CO2; rate law Noncompetitive inhibition; pH 7.3, 21 °C; Km(NADP+) 1.7e-05 M, concentration(Mg2+) 0.005 M, kcat 80.5 s^-1, Ki(Adenosine 2',5'-bisphosphate) 0.00278 ± 9e-05 M, Ki(Adenosine 2',5'-bisphosphate) 0.00065 ± 6e-05 M, concentration(Adenosine 2',5'-bisphosphate) 2e-05 M
Escherichia coli: isocitrate dehydrogenase (NADP+) (EC 1.1.1.42), icd (P08200). Source: Bacillus subtilis isocitrate dehydrogenase. A substrate analogue for Escherichia coli isocitrate dehydrogenase kinase/phosphatase (PMID 11751849).
  Isocitrate + NADP+ => CO2 + NADPH + H+ + 2-Oxoglutarate; rate law Sequential; recombinant; pH 7.5, 37 °C; concentration(unknown compound) 1.6e-05 mg/ml, Km(NADP+) 1.96e-05 ± 3.7e-06 M, Kd(Isocitrate) 4e-06 ± 5e-07 M, Km(Isocitrate) 4.9e-06 ± 2e-07 M, Kd(NADP+) 1.46e-05 ± 1.4e-06 M, Vmax 0.00225 ± 0.0001167 mol s^-1 g^-1
Escherichia coli: isocitrate dehydrogenase (NADP+) (EC 1.1.1.42), icd (P08200). Source: Thermal stability of isocitrate dehydrogenase from Archaeoglobus fulgidus studied by crystal structure analysis and engineering of chimers (PMID 17401542).
  Isocitrate + NADP+ => 2-Oxoglutarate + CO2 + H+ + NADPH; recombinant; pH 8, 40 °C; concentration(NADP+) 0.00025 M, Km(Isocitrate) 4.05e-05 M, kcat/Km(Isocitrate) 2.6e+06 M^-1 s^-1, kcat 106.3 s^-1
  NADP+ + Isocitrate => CO2 + H+ + NADPH + 2-Oxoglutarate; recombinant; pH 8, 40 °C; concentration(Isocitrate) 0.001 M, kcat/Km(NADP+) 2.2e+06 M^-1 s^-1, Km(NADP+) 3.92e-05 M, kcat 88.1 s^-1
Escherichia coli: isocitrate dehydrogenase (NADP+) (EC 1.1.1.42), icd (P08200). Source: Mutagenesis and Laue structures of enzyme intermediates: isocitrate dehydrogenase (PMID 7761851).
  Isocitrate + NADP+ => 2-Oxoglutarate + H+ + CO2 + NADPH; cofactor Mg2+; pH 7; concentration(NADP+) 0.1 M, kcat/Km(Isocitrate) 6.927e+06 M^-1 s^-1, kcat 76.2 s^-1, concentration(Mg2+) 0.1 M, concentration(Isocitrate) 0 to 0.5 M, Km(Isocitrate) 1.1e-05 M
  Isocitrate + NADP+ => CO2 + NADPH + H+ + 2-Oxoglutarate; cofactor Mg2+; pH 7; Km(Isocitrate) 0.0028 M, concentration(NADP+) 0.1 M, concentration(Mg2+) 0.1 M, concentration(Isocitrate) 0 to 0.5 M, kcat 38.3 s^-1
  NADP+ + Isocitrate => NADPH + CO2 + 2-Oxoglutarate + H+; cofactor Mg2+
  Isocitrate + NADP+ => 2-Oxoglutarate + CO2 + NADPH + H+; cofactor Mg2+
  NADP+ + Isocitrate => H+ + CO2 + NADPH + 2-Oxoglutarate; cofactor Mg2+
  NADP+ + Isocitrate => NADPH + CO2 + H+ + 2-Oxoglutarate; cofactor Mg2+
Escherichia coli: isocitrate dehydrogenase (NADP+) (EC 1.1.1.42), icd (P08200). Source: Mutational analysis of the catalytic residues lysine 230 and tyrosine 160 in the NADP(+)-dependent isocitrate dehydrogenase from Escherichia coli (PMID 7819221).
  NADP+ + Isocitrate => 2-Oxoglutarate + NADPH + H+ + CO2; recombinant; pH 7.8; Km(Isocitrate) 1.14e-05 M, kcat/Km(Isocitrate) 6.71e+06 M^-1 s^-1, kcat 76.2 s^-1
  Isocitrate + NADP+ => CO2 + H+ + 2-Oxoglutarate + NADPH
  Isocitrate + NADP+ => 2-Oxoglutarate + CO2 + H+ + NADPH
Escherichia coli: isocitrate dehydrogenase (NADP+) (EC 1.1.1.42), icd (P08200). Source: Kinetic mechanism of Escherichia coli isocitrate dehydrogenase (PMID 8369299).
  Isocitrate + NADP+ => CO2 + 2-Oxoglutarate + NADPH + H+; cofactor Mg2+; rate law Steady-state random; pH 7.3, 21 °C; Km(NADP+) 1.7e-05 M, Kd(Isocitrate) 4e-06 M, kcat 80.5 s^-1, concentration(Mg2+) 0.005 M, Km(Isocitrate) 1.1e-05 M
  NADP+ + Isocitrate => NADPH + H+ + 2-Oxoglutarate + CO2; cofactor Mg2+
  Isocitrate + NADP+ => H+ + NADPH + CO2 + 2-Oxoglutarate; cofactor Mg2+; rate law Noncompetitive product inhibition; pH 7.3, 21 °C; Km(Isocitrate) 1.1e-05 M, Ki(2-Oxoglutarate) 0.0096 ± 0.00072 M, kcat 80.5 s^-1, concentration(Mg2+) 0.005 M, concentration(2-Oxoglutarate) 2.8e-05 M, Ki(2-Oxoglutarate) 0.0051 ± 0.0011 M
  Isocitrate + NADP+ => CO2 + H+ + NADPH + 2-Oxoglutarate; cofactor Mg2+; rate law Noncompetitive product inhibition; pH 7.3, 21 °C; concentration(NADPH) 4e-05 M, concentration(Mg2+) 0.005 M, Km(NADP+) 1.1e-05 M, Ki(NADPH) 0.000131 ± 2.4e-05 M, Ki(NADPH) 1.5e-05 ± 3e-06 M, kcat 80.5 s^-1
  NADP+ + Isocitrate => H+ + 2-Oxoglutarate + NADPH + CO2; cofactor Mg2+; rate law Noncompetitive product inhibition; pH 7.3, 21 °C; kcat 80.5 s^-1, Ki(2-Oxoglutarate) 0.00609 ± 0.00229 M, Km(NADP+) 1.7e-05 M, Ki(2-Oxoglutarate) 0.00476 ± 0.00044 M, concentration(2-Oxoglutarate) 2.7e-05 M, concentration(Mg2+) 0.005 M
  NADP+ + Isocitrate => H+ + CO2 + NADPH + 2-Oxoglutarate; cofactor Mg2+; rate law Noncompetitive product inhibition; pH 7.3, 21 °C; Ki(NADPH) 0.000169 ± 1.8e-05 M, concentration(Mg2+) 0.005 M, Km(NADP+) 1.7e-05 M, concentration(NADPH) 2.7e-05 M, kcat 80.5 s^-1, Ki(NADPH) 2e-05 ± 2e-06 M
  NADP+ + Isocitrate => CO2 + H+ + 2-Oxoglutarate + NADPH; inhibited by Tricarballylate; cofactor Mg2+; rate law Competitive inhibition; pH 7.3, 21 °C; concentration(Tricarballylate) 2e-05 M, Ki(Tricarballylate) 0.00338 ± 0.00044 M, Km(Isocitrate) 1.1e-05 M, kcat 80.5 s^-1, concentration(Mg2+) 0.005 M
  NADP+ + Isocitrate => NADPH + CO2 + H+ + 2-Oxoglutarate; inhibited by Adenosine 2',5'-bisphosphate; cofactor Mg2+; rate law Noncompetitive inhibition; pH 7.3, 21 °C; concentration(Adenosine 2',5'-bisphosphate) 2.1e-05 M, kcat 80.5 s^-1, Ki(Adenosine 2',5'-bisphosphate) 0.00169 ± 0.00024 M, Km(Isocitrate) 1.1e-05 M, concentration(Mg2+) 0.005 M, Ki(Adenosine 2',5'-bisphosphate) 0.00048 ± 4e-05 M
  Isocitrate + NADP+ => CO2 + H+ + NADPH + 2-Oxoglutarate; inhibited by Tricarballylate; cofactor Mg2+; rate law Noncompetitive inhibition; pH 7.3, 21 °C; Km(NADP+) 1.7e-05 M, Ki(Tricarballylate) 0.01462 ± 0.00097 M, kcat 80.5 s^-1, concentration(Mg2+) 0.005 M, Ki(Tricarballylate) 0.00821 ± 0.00085 M, concentration(Tricarballylate) 1.7e-05 M
  CO2 + NADPH + 2-Oxoglutarate + H+ => NADP+ + Isocitrate; cofactor Mg2+; rate law Competitive product inhibition; pH 7.3, 21 °C; concentration(Mg2+) 0.005 M, kcat 14.9 s^-1, Km(2-Oxoglutarate) 0.00057 M, concentration(Isocitrate) 1.3e-05 M, Ki(Isocitrate) 1.1e-05 ± 1e-06 M
  CO2 + H+ + NADPH + 2-Oxoglutarate => Isocitrate + NADP+; cofactor Mg2+; rate law Noncompetitive product inhibition; pH 7.3, 21 °C; Km(2-Oxoglutarate) 0.00057 M, Ki(NADP+) 1.9e-05 ± 4e-06 M, concentration(Mg2+) 0.005 M, kcat 14.9 s^-1, Ki(NADP+) 0.000145 ± 4.2e-05 M, concentration(NADP+) 2.3e-05 M
  CO2 + H+ + 2-Oxoglutarate + NADPH => NADP+ + Isocitrate; cofactor Mg2+; rate law Noncompetitive product inhibition; pH 7.3, 21 °C; concentration(Isocitrate) 0.0005 M, kcat 14.9 s^-1, Ki(Isocitrate) 5e-06 ± 1e-06 M, Ki(Isocitrate) 5e-05 ± 2e-05 M, concentration(Mg2+) 0.005 M, Km(NADPH) 7e-06 M
  2-Oxoglutarate + NADPH + CO2 + H+ => NADP+ + Isocitrate; cofactor Mg2+; rate law Competitive product inhibition; pH 7.3, 21 °C; kcat 14.9 s^-1, concentration(NADP+) 0.0022 M, concentration(Mg2+) 0.005 M, Ki(NADP+) 1.9e-05 ± 2e-06 M, Km(NADPH) 7e-06 M
  CO2 + 2-Oxoglutarate + NADPH + H+ => NADP+ + Isocitrate; inhibited by Tricarballylate; cofactor Mg2+; rate law Noncompetitive inhibition; pH 7.3, 21 °C; concentration(Mg2+) 0.005 M, Km(2-Oxoglutarate) 0.00057 M, concentration(Tricarballylate) 2.6e-05 M, kcat 14.9 s^-1, Ki(Tricarballylate) 0.02255 ± 0.00223 M, Ki(Tricarballylate) 0.00509 ± 0.00169 M
  NADPH + 2-Oxoglutarate + H+ + CO2 => NADP+ + Isocitrate; inhibited by Adenosine 2',5'-bisphosphate; cofactor Mg2+; rate law Noncompetitive inhibition; pH 7.3, 21 °C; concentration(Adenosine 2',5'-bisphosphate) 1.3e-05 M, Ki(Adenosine 2',5'-bisphosphate) 0.00297 ± 0.0007 M, Km(2-Oxoglutarate) 0.00057 M, concentration(Mg2+) 0.005 M, kcat 14.9 s^-1, Ki(Adenosine 2',5'-bisphosphate) 0.0073 ± 0.0023 M
  2-Oxoglutarate + H+ + CO2 + NADPH => Isocitrate + NADP+; inhibited by Tricarballylate; cofactor Mg2+; rate law Noncompetitive inhibition; pH 7.3, 21 °C; Ki(Tricarballylate) 0.00589 ± 0.00115 M, Ki(Tricarballylate) 0.02706 ± 0.0055 M, kcat 14.9 s^-1, concentration(Tricarballylate) 0.0005 M, concentration(Mg2+) 0.005 M, Km(NADPH) 7e-06 M
  NADPH + CO2 + H+ + 2-Oxoglutarate => Isocitrate + NADP+; inhibited by Adenosine 2',5'-bisphosphate; cofactor Mg2+; rate law Competitive inhibition; pH 7.3, 21 °C; concentration(Mg2+) 0.005 M, concentration(Adenosine 2',5'-bisphosphate) 0.0005 M, Ki(Adenosine 2',5'-bisphosphate) 0.000465 ± 4.8e-05 M, Km(NADPH) 7e-06 M, kcat 14.9 s^-1
  NADP+ + Isocitrate => H+ + 2-Oxoglutarate + NADPH + CO2; cofactor Mg2+
  Isocitrate + NADP+ => NADPH + CO2 + H+ + 2-Oxoglutarate; cofactor Mg2+
  Isocitrate + NADP+ => H+ + CO2 + 2-Oxoglutarate + NADPH; cofactor Mg2+
  Isocitrate + NADP+ => 2-Oxoglutarate + NADPH + H+ + CO2; cofactor Mg2+
  Isocitrate + NADP+ => 2-Oxoglutarate + H+ + NADPH + CO2; inhibited by Tricarballylate; cofactor Mg2+
  NADP+ + Isocitrate => H+ + CO2 + 2-Oxoglutarate + NADPH; inhibited by Adenosine 2',5'-bisphosphate; cofactor Mg2+
  NADP+ + Isocitrate => CO2 + 2-Oxoglutarate + NADPH + H+; inhibited by Tricarballylate; cofactor Mg2+
  Isocitrate + NADP+ => CO2 + NADPH + 2-Oxoglutarate + H+; inhibited by Adenosine 2',5'-bisphosphate; cofactor Mg2+
  Isocitrate + NADP+ => NADPH + 2-Oxoglutarate + H+ + CO2; cofactor Mg2+
  NADP+ + Isocitrate => CO2 + H+ + NADPH + 2-Oxoglutarate; cofactor Mg2+
  Isocitrate + NADP+ => H+ + NADPH + CO2 + 2-Oxoglutarate; cofactor Mg2+
  NADP+ + Isocitrate => H+ + CO2 + 2-Oxoglutarate + NADPH; cofactor Mg2+; rate law Steady-state random; pH 7.3, 21 °C; concentration(Mg2+) 0.005 M, Km(NADP+) 1.7e-05 M, Kd(NADP+) 6e-06 M, kcat 80.5 s^-1, Km(Isocitrate) 1.1e-05 M
  Isocitrate + NADP+ => 2-Oxoglutarate + CO2 + H+ + NADPH; cofactor Mg2+
  NADP+ + Isocitrate => 2-Oxoglutarate + H+ + CO2 + NADPH; cofactor Mg2+
Escherichia coli: isocitrate dehydrogenase (NADP+) (EC 1.1.1.42), icd (P08200), icd (O29610). Source: Thermal stability of isocitrate dehydrogenase from Archaeoglobus fulgidus studied by crystal structure analysis and engineering of chimers (PMID 17401542).
  Isocitrate + NADP+ => CO2 + H+ + 2-Oxoglutarate + NADPH
  Isocitrate + NADP+ => H+ + CO2 + NADPH + 2-Oxoglutarate
  values for wildtype, pH 8.0, 40.0 °C: Km(Isocitrate) 4.05e-05 M, Km(NADP+) 3.92e-05 M, kcat(Isocitrate) 106.3 s^-1, kcat(NADP+) 88.1 s^-1, kcat/Km(Isocitrate) 2.6e+06 M^-1 s^-1, kcat/Km(NADP+) 2.2e+06 M^-1 s^-1
  values for mutant chimer EcIDH/AfIDHclasp, pH 8.0, 40.0 °C: Km(Isocitrate) 2.61e-05 M, Km(NADP+) 5.68e-05 M, kcat(Isocitrate) 71.7 s^-1, kcat(NADP+) 86.6 s^-1, kcat/Km(Isocitrate) 2.7e+06 M^-1 s^-1, kcat/Km(NADP+) 1.5e+06 M^-1 s^-1
Halobacterium volcanii: isocitrate dehydrogenase (NADP+) (EC 1.1.1.42), icd (D4GU92). Source: NADP-dependent isocitrate dehydrogenase from the halophilic archaeon Haloferax volcanii: cloning, sequence determination and overexpression in Escherichia coli (PMID 12007799).
  NADP+ + Isocitrate => 2-Oxoglutarate + NADPH + H+ + CO2; recombinant; pH 8, 30 °C; concentration(NADP+) 0.0004 M, concentration(Isocitrate) 0.001 M, Km(Isocitrate) 0.000105 ± 1.6e-05 M, Km(NADP+) 9.3e-05 ± 2e-06 M, Vmax 0.001283 ± 0.0001667 mol s^-1 g^-1
Halobacterium volcanii: isocitrate dehydrogenase (NADP+) (EC 1.1.1.42), icd (D4GU92). Source: Isocitrate dehydrogenases from Haloferax volcanii and Sulfolobus solfataricus: enzyme purification, characterisation and N-terminal sequence (PMID 8593959).
  Isocitrate + NADP+ => H+ + 2-Oxoglutarate + NADPH + CO2; pH 8, 30 °C; concentration(NADP+) 0.0004 M, Km(Isocitrate) 0.00013 ± 2e-05 M, concentration(Isocitrate) 0.001 M, Km(NADP+) 0.00011 ± 2e-05 M, Vmax 0.00105 ± 6.667e-05 mol s^-1 g^-1
Homo sapiens: isocitrate dehydrogenase (NADP+) (EC 1.1.1.42).
  NADP+ + Isocitrate => NADPH + CO2 + H+ + 2-Oxoglutarate; recombinant; Km(NADP+) 0.000112 M, Km(Isocitrate) 7.6e-05 M, specific enz. activity 0.000375 katal g^-1
  NADP+ + Isocitrate => 2-Oxoglutarate + H+ + NADPH + CO2; recombinant; pH 7.4, 22 °C; Km(Mg2+) 1.9e-05 M, concentration(unknown compound) 1e-08 M, concentration(2-Oxoglutarate) 0.004 M, concentration(Mg2+) 0 to 0.1 M, concentration(NADPH) 5e-06 M
  Isocitrate + NADP+ => NADPH + 2-Oxoglutarate + H+ + CO2; rate law Competitive inhibition; pH 7.4, 20 °C; Ki(Citrate) 0.00291 M, concentration(Mn2+) 0.012 M, concentration(NADP+) 0.0001 M
  NADP+ + Isocitrate => 2-Oxoglutarate + H+ + NADPH + CO2; rate law Competitive inhibition; pH 7.4, 20 °C; concentration(Mn2+) 0.012 M, Ki(Tricarballylate) 0.00025 M, concentration(NADP+) 0.0001 M
  Isocitrate + NADP+ => 2-Oxoglutarate + NADPH + H+ + CO2; rate law Competitive inhibition; pH 7.4, 20 °C; Ki(Adenosine 2'-phosphate) 0.000652 M, concentration(Isocitrate) 0.004 M, concentration(Mn2+) 0.002 M
  NADP+ + Isocitrate => NADPH + H+ + 2-Oxoglutarate + CO2; rate law Competitive inhibition; pH 7.4, 20 °C; Ki(ADP) 0.0137 M, concentration(Mn2+) 0.002 M, concentration(Isocitrate) 0.004 M
  NADP+ + Isocitrate => H+ + CO2 + 2-Oxoglutarate + NADPH; rate law Competitive inhibition; pH 7.4, 20 °C; concentration(Isocitrate) 0.004 M, concentration(Mn2+) 0.002 M, Ki(Adenosine 2',5'-bisphosphate) 0.002 M
  Isocitrate + NADP+ => NADPH + CO2 + H+ + 2-Oxoglutarate; rate law Competitive inhibition; pH 7.4, 20 °C; concentration(Mn2+) 0.002 M, Ki(ATP) 0.00223 M, concentration(Isocitrate) 0.004 M
  NADP+ + Isocitrate => NADPH + 2-Oxoglutarate + CO2 + H+; rate law Competitive inhibition; pH 7.4, 20 °C; Ki(ADPribose 2'-phosphate) 1.2e-05 M, concentration(Mn2+) 0.002 M, concentration(Isocitrate) 0.004 M
  Isocitrate + NADP+ => H+ + NADPH + CO2 + 2-Oxoglutarate; rate law Competitive inhibition; pH 7.4, 20 °C; concentration(Isocitrate) 0.004 M, Ki(Nicotinamide nucleotide) 0.00111 M, concentration(Mn2+) 0.002 M
  NADP+ + Isocitrate => 2-Oxoglutarate + H+ + NADPH + CO2; rate law Competitive inhibition; pH 7.4, 20 °C; concentration(Isocitrate) 0.004 M, concentration(Mn2+) 0.002 M, Ki(NAD+) 0.00929 M
  NADP+ + Isocitrate => NADPH + CO2 + 2-Oxoglutarate + H+; rate law Competitive inhibition; pH 7.4, 20 °C; Ki(Nicotinamide hypoxanthine dinucleotide phosphate) 1.8e-05 M, concentration(Isocitrate) 0.004 M, concentration(Mn2+) 0.002 M
  NADP+ + Isocitrate => CO2 + NADPH + 2-Oxoglutarate + H+; pH 7.4, 20 °C; concentration(Mn2+) 0.002 M, concentration(Isocitrate) 0.004 M, Km(NADP+) 6.76e-06 M
  Isocitrate + NADP+ => NADPH + CO2 + H+ + 2-Oxoglutarate; recombinant; pH 7.5, 37 °C; Km(NADP+) 8e-05 ± 3e-05 M, kcat 85 ± 4 s^-1, concentration(Isocitrate) 0 to 0.0006 M, kcat/Km(Isocitrate) 3.9e+05 ± 4e+04 M^-1 s^-1, Km(Isocitrate) 0.00022 ± 2e-05 M, concentration(unknown compound) 3e-08 M
  Isocitrate + NADP+ => 2-Oxoglutarate + H+ + CO2 + NADPH; recombinant; pH 7.5, 21 °C; kcat/Km(Isocitrate) 7.3e+05 ± 1.3e+05 M^-1 s^-1, concentration(unknown compound) 3e-08 M, concentration(Isocitrate) 0 to 0.0006 M, Km(NADP+) 3e-05 ± 1e-05 M, Km(Isocitrate) 1.5e-05 ± 3e-06 M, kcat 11 ± 0.4 s^-1
  NADP+ + Isocitrate => NADPH + 2-Oxoglutarate + CO2 + H+; rate law Michaelis-Menten; pH 7.3, 37 °C; concentration(NADP+) 0.00169 M, concentration(Isocitrate) 0 to 0.025 M, Km(Isocitrate) 6.29e-06 ± 7e-07 M, concentration(Mn2+) 0.00167 M
  NADP+ + Isocitrate => CO2 + NADPH + 2-Oxoglutarate + H+; rate law Michaelis-Menten; pH 7.3, 37 °C; concentration(Mn2+) 0.00167 M, concentration(NADP+) 0.000127 M, concentration(Isocitrate) 0 to 0.025 M, Km(Isocitrate) 5.46e-06 ± 7.3e-07 M
  Isocitrate + NADP+ => CO2 + NADPH + 2-Oxoglutarate + H+; rate law Michaelis-Menten; pH 7.3, 37 °C; concentration(Mn2+) 0.00167 M, Km(NADP+) 3.016e-05 ± 3.22e-06 M, concentration(Isocitrate) 0.0067 M
  NADP+ + Isocitrate => NADPH + CO2 + H+ + 2-Oxoglutarate; rate law Michaelis-Menten; pH 7.3, 37 °C; concentration(Isocitrate) 0 to 0.025 M, concentration(NADP+) 0.00169 M, concentration(Mn2+) 0.00167 M, Km(Isocitrate) 7e-06 ± 7.6e-07 M
  NADP+ + Isocitrate => NADPH + H+ + 2-Oxoglutarate + CO2; rate law Michaelis-Menten; pH 7.3, 37 °C; concentration(Isocitrate) 0 to 0.025 M, concentration(NADP+) 0.000127 M, Km(Isocitrate) 5.65e-06 ± 1.57e-06 M, concentration(Mn2+) 0.00167 M
  NADP+ + Isocitrate => NADPH + 2-Oxoglutarate + CO2 + H+; rate law Michaelis-Menten; pH 7.3, 37 °C; Km(NADP+) 1.029e-05 ± 8.8e-07 M, concentration(Isocitrate) 0.0067 M, concentration(Mn2+) 0.00167 M
  NADP+ + Isocitrate => CO2 + NADPH + H+ + 2-Oxoglutarate; rate law Michaelis-Menten; pH 7.3, 37 °C; concentration(Isocitrate) 0 to 0.025 M, concentration(Mn2+) 0.0001 M, concentration(NADP+) 0.000127 M, Km(Isocitrate) 4.34e-06 ± 5.8e-07 M
  NADP+ + Isocitrate => NADPH + 2-Oxoglutarate + CO2 + H+; rate law Michaelis-Menten; pH 7.3, 37 °C; concentration(Isocitrate) 0 to 0.025 M, concentration(NADP+) 0.000127 M, Km(Isocitrate) 4.53e-06 ± 7.7e-07 M, concentration(Mn2+) 0.00167 M
  NADP+ + Isocitrate => 2-Oxoglutarate + NADPH + H+ + CO2; rate law Michaelis-Menten; recombinant; pH 8; concentration(NADP+) 5e-05 M, Vmax 8.617 ± 0.15 s^-1, Vmax/Km(Isocitrate) 1.717e+06 ± 1e+05 M^-1 s^-1, Km(Isocitrate) 5e-06 ± 3e-07 M, concentration(unknown compound) 5e-10 M
  NADP+ + Isocitrate => NADPH + CO2 + 2-Oxoglutarate + H+; rate law Michaelis-Menten; recombinant; pH 8; concentration(unknown compound) 5e-10 M, Km(NADP+) 6.2e-06 ± 3e-07 M, concentration(Isocitrate) 0.0001 M, Vmax 8.617 ± 0.15 s^-1, Vmax/Km(NADP+) 1.383e+06 ± 6.667e+04 M^-1 s^-1
  H+ + NADPH + 2-Oxoglutarate + CO2 => Isocitrate + NADP+; rate law Competitive dead-end inhibition; recombinant; pH 8, 25 °C; concentration(NADPH) 0.0002 M, concentration(unknown compound) 2.5e-09 to 5e-09 M, concentration(2-Oxoglutarate) 0.000125 to 0.004 M, concentration(CO2) 0.00228 M, concentration(N-Oxaloglycine) 5e-05 to 0.0004 M, Vmax/Km(2-Oxoglutarate) 1.617e+04 ± 4500 M^-1 s^-1, Ki(N-Oxaloglycine) 0.000116 ± 3.2e-05 M, Km(2-Oxoglutarate) 0.000138 ± 3.8e-05 M, Vmax 2.233 ± 0.08333 s^-1
  H+ + NADPH + CO2 + 2-Oxoglutarate => NADP+ + Isocitrate; rate law Noncompetitive dead-end inhibition; recombinant; pH 8, 25 °C; concentration(CO2) 0.00228 M, Km(NADPH) 6.02e-05 ± 8.2e-06 M, Vmax 2.283 ± 0.1 s^-1, concentration(N-Oxaloglycine) 0.0002 to 0.0128 M, concentration(NADPH) 2.5e-05 to 0.0004 M, Ki(N-Oxaloglycine) 0.00378 ± 0.000401 M, Vmax/Km(NADPH) 3.8e+04 ± 5500 M^-1 s^-1, concentration(unknown compound) 2.5e-09 to 5e-09 M, concentration(2-Oxoglutarate) 0.0005 M
  CO2 + H+ + 2-Oxoglutarate + NADPH => Isocitrate + NADP+; rate law Noncompetitive dead-end inhibition; recombinant; pH 8, 25 °C; Km(CO2) 0.000636 ± 7.9e-05 M, Vmax 2.017 ± 0.1 s^-1, concentration(NADPH) 0.0002 M, concentration(unknown compound) 2.5e-09 to 5e-09 M, concentration(2-Oxoglutarate) 0.0005 M, Ki(N-Oxaloglycine) 0.00224 ± 0.000195 M, concentration(N-Oxaloglycine) 0.0002 to 0.0128 M, Vmax/Km(CO2) 3167 ± 500 M^-1 s^-1, concentration(CO2) 0.00625 to 0.1 M
  H+ + 2-Oxoglutarate + NADPH + CO2 => Isocitrate + NADP+; rate law Competitive dead-end inhibition; recombinant; pH 8, 25 °C; concentration(unknown compound) 2.5e-09 to 5e-09 M, Vmax/Km(NADPH) 5.783e+04 ± 1.067e+04 M^-1 s^-1, Ki(Nicotinic acid adenine dinucleotide phosphate) 0.00052 ± 9.6e-05 M, Km(NADPH) 4.72e-05 ± 8.4e-06 M, concentration(Nicotinic acid adenine dinucleotide phosphate) 6.25e-05 to 0.004 M, concentration(2-Oxoglutarate) 0.0005 M, concentration(NADPH) 2.5e-05 to 0.0004 M, Vmax 2.733 ± 0.1333 s^-1, concentration(CO2) 0.00228 M
  H+ + NADPH + CO2 + 2-Oxoglutarate => Isocitrate + NADP+; rate law Noncompetitive dead-end inhibition; recombinant; pH 8, 25 °C; Vmax/Km(2-Oxoglutarate) 3833 ± 333.3 M^-1 s^-1, Km(2-Oxoglutarate) 0.000381 ± 2.4e-05 M, Ki(Nicotinic acid adenine dinucleotide phosphate) 0.0048 ± 0.000475 M, concentration(2-Oxoglutarate) 0.000125 to 0.004 M, concentration(unknown compound) 2.5e-09 to 5e-09 M, Vmax 1.437 ± 0.035 s^-1, concentration(CO2) 0.00228 M, concentration(NADPH) 5e-05 M, concentration(Nicotinic acid adenine dinucleotide phosphate) 6.25e-05 to 0.004 M
  H+ + NADPH + 2-Oxoglutarate + CO2 => Isocitrate + NADP+; rate law Noncompetitive dead-end inhibition; recombinant; pH 8, 25 °C; Km(CO2) 0.000666 ± 8.5e-05 M, concentration(2-Oxoglutarate) 0.0005 M, concentration(CO2) 0.00625 to 0.1 M, Vmax/Km(CO2) 2333 ± 333.3 M^-1 s^-1, Vmax 1.57 ± 0.07667 s^-1, concentration(Nicotinic acid adenine dinucleotide phosphate) 6.25e-05 to 0.004 M, concentration(NADPH) 5e-05 M, concentration(unknown compound) 2.5e-09 to 5e-09 M, Ki(Nicotinic acid adenine dinucleotide phosphate) 0.000415 ± 0.00011 M, Ki(Nicotinic acid adenine dinucleotide phosphate) 0.00092 ± 0.000249 M
  NADP+ + Isocitrate => 2-Oxoglutarate + H+ + CO2 + NADPH; rate law Michaelis-Menten; pH 7.4, 20 °C; concentration(Mn2+) 0.001 M, Km(Isocitrate) 4.3e-06 M, concentration(NADP+) 0.001 M
  Isocitrate + NADP+ => NADPH + 2-Oxoglutarate + H+ + CO2; rate law Michaelis-Menten; pH 7.4, 20 °C; concentration(NADP+) 0 to 0.001 M, concentration(Isocitrate) 0.004 M, Km(NADP+) 6.76e-06 M, concentration(Mn2+) 0.002 M
  NADP+ + Isocitrate => H+ + CO2 + 2-Oxoglutarate + NADPH; rate law Competitive inhibition; pH 7.4, 20 °C; concentration(NADP+) 0 to 0.001 M, concentration(Isocitrate) 0.004 M, concentration(Mn2+) 0.002 M, Ki(Cibachron Blue F 3GA) 8.4e-07 M
  NADP+ + Isocitrate => NADPH + CO2 + H+ + 2-Oxoglutarate; rate law Competitive inhibition; pH 7.4, 20 °C; concentration(Isocitrate) 0.004 M, concentration(Mn2+) 0.002 M, Ki(Nicotinamide nucleotide) 0.00111 M, concentration(NADP+) 0 to 0.001 M
  Isocitrate + NADP+ => NADPH + 2-Oxoglutarate + H+ + CO2; rate law Competitive inhibition; pH 7.4, 20 °C; concentration(Mn2+) 0.002 M, Ki(ATP) 0.00228 M, concentration(Isocitrate) 0.004 M
  NADP+ + Isocitrate => H+ + 2-Oxoglutarate + NADPH + CO2; pH 7.6; Km(Isocitrate) 5.5e-05 M, Km(NADP+) 2.7e-05 M, concentration(Isocitrate) 0.0033 M, concentration(NADP+) 0.0009 M
Homo sapiens: isocitrate dehydrogenase (NADP+) (EC 1.1.1.42), IDH1 (O75874). Source: Glioma-derived mutations in IDH1 dominantly inhibit IDH1 catalytic activity and induce HIF-1alpha (PMID 19359588).
  NADP+ + Isocitrate => H+ + 2-Oxoglutarate + NADPH + CO2; cofactor Mn2+; recombinant; pH 7.5; concentration(Mn2+) 0.002 M, Km(Isocitrate) 6.2e-06 ± 1e-06 M, Km(NADP+) 7.3e-06 ± 6e-07 M, concentration(Isocitrate) 0 to 0.0002 M, concentration(NADP+) 0 to 0.0001 M, Vmax 0.0009483 ± 0.00011 mol s^-1 g^-1
  Isocitrate + NADP+ => CO2 + H+ + NADPH + 2-Oxoglutarate; cofactor Mn2+
  NADP+ + Isocitrate => 2-Oxoglutarate + CO2 + H+ + NADPH; cofactor Mn2+
  Isocitrate + NADP+ => NADPH + H+ + 2-Oxoglutarate + CO2; cofactor Mn2+
Homo sapiens: isocitrate dehydrogenase (NADP+) (EC 1.1.1.42), IDH1 (O75874). Source: Cancer-associated IDH1 mutations produce 2-hydroxyglutarate (PMID 19935646).
  Isocitrate + NADP+ => H+ + NADPH + 2-Oxoglutarate + CO2; tissue 293T cell; activated by Magnesium chloride; recombinant; pH 7.5; Ki(2-Oxoglutarate) 0.001871 M, Km(Isocitrate) 6.5e-05 M, concentration(Magnesium chloride) 0.005 M, Km(NADP+) 4.9e-05 M, Km(Magnesium chloride) 2.9e-05 M, kcat 4.4e+05 s^-1
Homo sapiens: isocitrate dehydrogenase (NADP+) (EC 1.1.1.42), IDH1 (O75874). Source: Cancer-associated metabolite 2-hydroxyglutarate accumulates in acute myelogenous leukemia with isocitrate dehydrogenase 1 and 2 mutations (PMID 20142433).
  Isocitrate + NADP+ => NADPH + 2-Oxoglutarate + H+ + CO2; cofactor Mg2+; recombinant; pH 7.5; Km(Mg2+) 2.9e-05 M, Km(NADP+) 4.9e-05 M, concentration(Mg2+) 0.01 M, Km(Isocitrate) 5.7e-05 M, kcat 1.3e+05 s^-1, Ki(2-Oxoglutarate) 0.00061 M, kcat/Km(Isocitrate) 2.3e+09 M^-1 s^-1
  NADP+ + Isocitrate => CO2 + H+ + 2-Oxoglutarate + NADPH; cofactor Mg2+
Homo sapiens: isocitrate dehydrogenase (NADP+) (EC 1.1.1.42), IDH1 (O75874). Source: Molecular mechanisms of off-on switch of activities of human IDH1 by tumor-associated mutation R132H (PMID 20975740).
  Isocitrate + NADP+ => 2-Oxoglutarate + CO2 + H+ + NADPH; recombinant; pH 7.4; kcat 11 ± 0.35 s^-1, Kd(Isocitrate) 1.13e-06 ± 1.3e-07 M, concentration(NADP+) 0.0001 M, specific enz. activity 0.0002367 ± 8.333e-06 mol s^-1 g^-1, kcat/Km(Isocitrate) 1.72e+06 ± 1.6e+05 M^-1 s^-1, Km(Isocitrate) 6.39e-06 ± 5.5e-07 M
  Isocitrate + NADP+ => NADPH + CO2 + H+ + 2-Oxoglutarate
  Isocitrate + NADP+ => H+ + NADPH + 2-Oxoglutarate + CO2
  NADP+ + Isocitrate => CO2 + H+ + 2-Oxoglutarate + NADPH
  NADP+ + Isocitrate => NADPH + CO2 + 2-Oxoglutarate + H+
  NADP+ + Isocitrate => H+ + NADPH + CO2 + 2-Oxoglutarate
  Isocitrate + NADP+ => H+ + CO2 + NADPH + 2-Oxoglutarate
  Isocitrate + NADP+ => H+ + 2-Oxoglutarate + NADPH + CO2
  Isocitrate + NADP+ => 2-Oxoglutarate + NADPH + H+ + CO2
  Isocitrate + NADP+ => H+ + CO2 + 2-Oxoglutarate + NADPH
  NADP+ + Isocitrate => 2-Oxoglutarate + CO2 + NADPH + H+
Homo sapiens: isocitrate dehydrogenase (NADP+) (EC 1.1.1.42), IDH1 (O75874). Source: Single arginine mutation in two yeast isocitrate dehydrogenases: biochemical characterization and functional implication (PMID 25502799).
  Isocitrate + NADP+ => H+ + NADPH + CO2 + 2-Oxoglutarate; cofactor Mg2+; recombinant; pH 8, 25 °C; concentration(NADP+) 0.0005 M, Km(Isocitrate) 5.7e-06 ± 1.4e-06 M, kcat/Km(Isocitrate) 2.7e+06 M^-1 s^-1, Km(NADP+) 1.14e-05 ± 2.3e-06 M, kcat 15.6 ± 0.59 s^-1, concentration(Mg2+) 0.002 M, concentration(Isocitrate) 0.001 M, specific enz. activity 0.000315 ± 5.167e-06 mol s^-1 g^-1
  Isocitrate + NADP+ => CO2 + H+ + 2-Oxoglutarate + NADPH; cofactor Mg2+
  Isocitrate + NADP+ => CO2 + H+ + NADPH + 2-Oxoglutarate; cofactor Mg2+
Homo sapiens: isocitrate dehydrogenase (NADP+) (EC 1.1.1.42), IDH1 (O75874). Source: Targeted rescue of cancer-associated IDH1 mutant activity using an engineered synthetic antibody (PMID 28373671).
  Isocitrate + NADP+ => H+ + 2-Oxoglutarate + NADPH + CO2; recombinant; pH 7.4; kcat 35 s^-1, concentration(Isocitrate) 0 to 0.005 M, kcat/Km(Isocitrate) 3.667e+05 M^-1 s^-1, concentration(NADP+) 0.0001 M, Km(Isocitrate) 9.4e-05 M
  Isocitrate + NADP+ => NADPH + CO2 + H+ + 2-Oxoglutarate
  Isocitrate + NADP+ => NADPH + CO2 + H+ + 2-Oxoglutarate; activated by Fab ID7
  NADP+ + Isocitrate => H+ + CO2 + 2-Oxoglutarate + NADPH; activated by Fab ID7; recombinant; pH 7.4; kcat/Km(Isocitrate) 4.667e+05 M^-1 s^-1, concentration(Isocitrate) 0 to 0.005 M, Km(Isocitrate) 2.1e-05 M, concentration(NADP+) 0.0001 M, kcat 9.833 s^-1
  NADP+ + Isocitrate => NADPH + H+ + 2-Oxoglutarate + CO2; inhibited by Fab ID7; rate law Inhibition; recombinant; pH 7.4; concentration(NADP+) 0.0001 M, concentration(Fab ID7) 0 to 2.5e-06 M, Ki(Fab ID7) 4.5e-08 M
  NADP+ + Isocitrate => 2-Oxoglutarate + NADPH + H+ + CO2; activated by Fab ID7
Homo sapiens: isocitrate dehydrogenase (NADP+) (EC 1.1.1.42), IDH1 (O75874). Source: A comparison of the soluble and mitochondrial forms of human isocitrate dehydrogenase and an examination of the secondary isozymes derived from the soluble form (PMID 4411607).
  NADP+ + Isocitrate => CO2 + NADPH + 2-Oxoglutarate + H+; tissue liver; cofactor Mn2+; rate law Michaelis-Menten; pH 7.4, 25 °C; Km(Isocitrate) 7e-06 M, concentration(Mn2+) 0.0013 M, concentration(NADP+) 0.00025 M
  NADP+ + Isocitrate => NADPH + H+ + CO2 + 2-Oxoglutarate; tissue liver; cofactor Mn2+; rate law Michaelis-Menten; pH 7.4, 25 °C; concentration(Mn2+) 0.0013 M, Km(NADP+) 5.6e-06 M, concentration(Isocitrate) 0.0013 M
Homo sapiens: isocitrate dehydrogenase (NADP+) (EC 1.1.1.42), IDH1 (O75874). Source: Isocitrate metabolism in normal and glucose-6-phosphate dehydrogenase deficient red cells (PMID 4429550).
  2-Oxoglutarate + H+ + CO2 + NADPH => Isocitrate + NADP+; tissue erythrocyte; pH 7.6; Km(NADPH) 9.1e-05 M, Km(2-Oxoglutarate) 0.00013 M
Homo sapiens: isocitrate dehydrogenase (NADP+) (EC 1.1.1.42), IDH2 (P48735). Source: Ca(2+) modulates respiratory and steroidogenic activities of human term placental mitochondria (PMID 12176063).
  Isocitrate + NADP+ => 2-Oxoglutarate + NADPH + H+ + CO2; tissue placenta; rate law Hill Cooperativity; 22 °C; concentration(Isocitrate) 0 to 0.005 M, Hill coefficient(Isocitrate) 1.62 ± 0.2, Vmax 1.65e-06 ± 2.833e-07 mol s^-1 g^-1, S_half(Isocitrate) 0.00026 ± 8e-05 M
  Isocitrate + NADP+ => H+ + CO2 + NADPH + 2-Oxoglutarate; tissue placenta; inhibited by Ca2+; rate law Inhibition; 22 °C; concentration(Ca2+) 0 to 1e-06 M, Ki(Ca2+) 3.3e-07 ± 2e-07 M
  Isocitrate + NADP+ => 2-Oxoglutarate + NADPH + H+ + CO2; tissue placenta; activated by Mg2+; rate law Hill Cooperativity; 22 °C; Vmax 1.522e-06 ± 2.2e-07 mol s^-1 g^-1, Hill coefficient(Mg2+) 0.49 ± 0.22, S_half(Mg2+) 7.5e-05 M
  Isocitrate + NADP+ => CO2 + NADPH + 2-Oxoglutarate + H+; tissue placenta; activated by Mn2+; rate law Hill Cooperativity; 22 °C; S_half(Mn2+) 0.0003 M, Vmax 2.427e-06 ± 6.667e-08 mol s^-1 g^-1, Hill coefficient(Mn2+) 2.6 ± 0.3
Homo sapiens: isocitrate dehydrogenase (NADP+) (EC 1.1.1.42), IDH2 (P48735). Source: A comparison of the soluble and mitochondrial forms of human isocitrate dehydrogenase and an examination of the secondary isozymes derived from the soluble form (PMID 4411607).
  Isocitrate + NADP+ => H+ + CO2 + NADPH + 2-Oxoglutarate; tissue liver; cofactor Mn2+; rate law Michaelis-Menten; pH 7.4, 25 °C; Km(Isocitrate) 8.1e-06 M, concentration(NADP+) 0.00025 M, concentration(Mn2+) 0.0013 M
  Isocitrate + NADP+ => 2-Oxoglutarate + NADPH + CO2 + H+; tissue liver; cofactor Mn2+; rate law Michaelis-Menten; pH 7.4, 25 °C; concentration(Isocitrate) 0.0013 M, concentration(Mn2+) 0.0013 M, Km(NADP+) 3.7e-06 M
Mycobacterium tuberculosis: isocitrate dehydrogenase (NADP+) (EC 1.1.1.42).
  NADP+ + Isocitrate => NADPH + CO2 + H+ + 2-Oxoglutarate; rate law Sequential; recombinant; pH 7.5, 22 °C; Km(NADP+) 1.5e-05 ± 3e-06 M, concentration(Isocitrate) 2e-05 to 0.0003 M, concentration(unknown compound) 1e-09 M, concentration(NADP+) 0 to 0.0005 M, Km(Isocitrate) 5e-05 ± 7e-06 M, kcat 33 ± 2 s^-1, Ki(NADP+) 0.000144 ± 2.3e-05 M
  Isocitrate + NADP+ => 2-Oxoglutarate + CO2 + H+ + NADPH; rate law Competitive product inhibition; recombinant; pH 7.5, 22 °C; Ki(NADPH) 6e-06 ± 2e-06 M, concentration(NADP+) 0 to 0.0005 M
  NADP+ + Isocitrate => NADPH + CO2 + 2-Oxoglutarate + H+; rate law Noncompetitive product inhibition; recombinant; pH 7.5, 22 °C; Ki(NADPH) 4.9e-05 ± 8e-06 M, Ki(NADPH) 1e-05 ± 2e-06 M
  NADP+ + Isocitrate => H+ + CO2 + NADPH + 2-Oxoglutarate; rate law Noncompetitive product inhibition; recombinant; pH 7.5, 22 °C; Ki(2-Oxoglutarate) 0.011 ± 0.001 M, concentration(NADP+) 0 to 0.0005 M, Ki(2-Oxoglutarate) 0.022 ± 0.006 M
  NADP+ + Isocitrate => 2-Oxoglutarate + CO2 + H+ + NADPH; rate law Noncompetitive dead-end inhibition; recombinant; pH 7.5, 22 °C; concentration(NADP+) 0 to 0.0005 M, Ki(Malate) 0.08 ± 0.015 M, Ki(Malate) 0.198 ± 0.019 M
  Isocitrate + NADP+ => CO2 + H+ + NADPH + 2-Oxoglutarate; rate law Noncompetitive dead-end inhibition; recombinant; pH 7.5, 22 °C; Ki(Malate) 0.098 ± 0.015 M, Ki(Malate) 0.516 ± 0.114 M